MNXR179437: RXN-325

Reaction: all-trans-zeaxanthin + O2 + NADPH = all-trans-antheraxanthin + NADP(+)
Not balanced or not checked.

The same reaction in each source database:
- ModelSEED rxn30818 (RXN-325; reac_729): NADP + Antheraxanthin = NADPH + O2 + Zeaxanthin
